MAFK (MAF bZIP transcription factor K)
Homo sapiens, OmniPath curated transcription factor targets

Targets, with the resources that list them (436):
- TMEM14C (transmembrane protein 14C): ENCODE-proximal
- PRPF40A: DoRothEA, ENCODE-proximal, ReMap
- FGL1: ENCODE-distal
- KRT17: ENCODE-distal
- LATS1: ENCODE-distal
- MRO: ENCODE-proximal
- HIBADH (3-hydroxyisobutyrate dehydrogenase): ENCODE-proximal
- KLF1: ENCODE-distal
- ITPR1: DoRothEA, ENCODE-distal, ReMap
- ASPSCR1: ENCODE-distal
- HEPH: ENCODE-distal
- GPRC5C: ENCODE-distal, ENCODE-proximal
- AFAP1L2: ENCODE-distal
- WDTC1: ENCODE-distal
- DCAF11: ENCODE-proximal
- ATP8B1: ENCODE-distal
- NQO2: ENCODE-proximal
- NBPF1: ENCODE-proximal
- NYNRIN: ENCODE-proximal
- SLC25A20: ENCODE-proximal
- AOC3: ENCODE-distal
- DHX40: ENCODE-proximal
- AGXT (alanine--glyoxylate aminotransferase): ENCODE-distal
- CROCCP2: ENCODE-proximal
- SUPT7L: ENCODE-proximal
- RNF5 (ring finger protein 5): ENCODE-proximal
- HVCN1: ENCODE-distal
- PRAME: ENCODE-proximal
- EPB41L2: DoRothEA, ENCODE-distal, ReMap
- AFF1: DoRothEA, ENCODE-proximal, ReMap
- APH1A: ENCODE-distal
- UBXN11: ENCODE-distal
- TMEM40: ENCODE-proximal
- ARRDC3 (arrestin domain containing 3): ENCODE-proximal
- UNC45B: ENCODE-proximal
- FIBCD1 (fibrinogen C domain containing 1): ENCODE-proximal
- ANKRD30BL: ENCODE-proximal
- ZNF280A: ENCODE-proximal
- BCR: ENCODE-proximal
- GSDMB: ENCODE-distal
- ZNF595: ENCODE-proximal
- ZNF587: ENCODE-distal
- RNF139: ENCODE-proximal
- FST: ENCODE-proximal
- PPIL2: ENCODE-proximal
- MAP1LC3B2: ENCODE-proximal
- MRGPRF: ENCODE-distal
- LINC00596: ENCODE-proximal
- ZNF280B: ENCODE-proximal
- H4C9 (H4 clustered histone 9): ENCODE-proximal
- OLA1: ENCODE-distal
- EBI3: ENCODE-distal
- SECTM1: ENCODE-proximal
- KIF14 (kinesin family member 14): ENCODE-proximal
- SSR1: ENCODE-proximal
- MST1: ENCODE-distal
- SIAH1: ENCODE-proximal
- ADH6: ENCODE-distal
- RAET1E (retinoic acid early transcript 1E): ENCODE-distal
- LRRC58: ENCODE-proximal
- SS18L1: ENCODE-proximal
- SLC48A1: ENCODE-proximal
- VWDE: ENCODE-distal
- FABP3: ENCODE-distal
- RNASE1: ENCODE-distal
- ST6GALNAC1: ENCODE-distal
- HSPA1B: ENCODE-proximal
- DPEP1: ENCODE-distal
- HNRNPR: ENCODE-distal
- FASTKD5: ENCODE-proximal
- RABL3: ENCODE-proximal
- USP18: ENCODE-proximal
- PIGZ: ENCODE-distal
- INSIG2: ENCODE-proximal
- FANK1: ENCODE-proximal
- CARS1 (cysteinyl-tRNA synthetase 1): ENCODE-distal
- SEPTIN11: ENCODE-proximal
- CEACAM1: ENCODE-distal
- IRF2BP2: ENCODE-proximal
- TRIM11: ENCODE-proximal
- SELENOP: ENCODE-proximal
- LGR5: ENCODE-distal
- SSUH2: ENCODE-distal
- PANX3 (pannexin 3): ENCODE-proximal
- TOP3B (DNA topoisomerase III beta): ENCODE-proximal
- ARHGEF10L: ENCODE-distal
- TAT (tyrosine aminotransferase): ENCODE-proximal
- FTH1 (ferritin heavy chain 1): ENCODE-proximal
- CENPE: ENCODE-proximal
- SLC7A8: ENCODE-proximal
- TRIM73: ENCODE-distal
- TPM1: ENCODE-distal
- RHBG: ENCODE-distal
- MZT1: ENCODE-distal
- SPOPL: ENCODE-proximal
- CNST: ENCODE-distal
- EYA2: ENCODE-distal
- MRPL40: ENCODE-proximal
- SERPINA10: ENCODE-distal
- IDUA: ENCODE-proximal
- HLA-DPA1: ENCODE-distal
- P2RX6: ENCODE-proximal
- KAZN: DoRothEA, ENCODE-proximal, ReMap
- TRIB3: ENCODE-proximal
- GTSF1: ENCODE-distal
- PTGS1: ENCODE-distal
- MYB: ENCODE-distal
- H1-3: ENCODE-distal
- SACK1C (scaffolding CK1 anchoring protein C): ENCODE-proximal
- NOTUM: ENCODE-distal
- FMO5: ENCODE-distal
- SLC13A5: ENCODE-distal
- CD7: ENCODE-distal
- ESPN: ENCODE-distal
- CCDC86: ENCODE-proximal
- USP20: ENCODE-distal
- MAPK1: ENCODE-proximal
- LUZP4: ENCODE-distal
- SUPT16H: ENCODE-proximal
- GTF2E1: ENCODE-proximal
- ACSM3: ENCODE-distal
- CCNB1IP1: ENCODE-distal
- VWF: ENCODE-proximal
- BCL2L11: ENCODE-proximal
- YDJC: ENCODE-proximal
- BEND7: ENCODE-proximal
- SCRT2 (scratch family transcriptional repressor 2): ENCODE-proximal
- CTCFL: ENCODE-distal
- PPP2R5C: ENCODE-distal
- CWC27: ENCODE-proximal
- NT5DC2: ENCODE-distal
- TXNDC11: ENCODE-proximal
- EIF6: ENCODE-proximal
- GSTA2: ENCODE-proximal
- SLC2A1 (solute carrier family 2 member 1): ENCODE-proximal
- SGK1: ENCODE-distal
- ARL11: ENCODE-proximal
- DIDO1: ENCODE-proximal
- SP5: ENCODE-proximal
- PDE4DIP: ENCODE-proximal
- RREB1: ENCODE-proximal
- SLC4A1AP: ENCODE-proximal
- SNX5 (sorting nexin 5): ENCODE-proximal
- DEFB132: ENCODE-proximal
- NR0B2: ENCODE-distal
- PDIK1L: ENCODE-distal
- SLC7A5P2: ENCODE-proximal
- SDF2L1: ENCODE-proximal
- WDR35: ENCODE-proximal
- AGER: ENCODE-proximal
- H2BC3: ENCODE-proximal
- LRG1: ENCODE-distal
- MAFG: ENCODE-proximal
- FAM171A1: ENCODE-proximal
- DHRS2: ENCODE-proximal
- SIRT7: ENCODE-proximal
- SRSF6: ENCODE-proximal
- GJA4: ENCODE-distal
- NLE1: ENCODE-proximal
- FN1: ENCODE-distal
- GTSF1L: ENCODE-proximal
- HOXD1: ENCODE-distal
- ARMC9: ENCODE-proximal
- PIM1: ENCODE-distal
- OR2L3: ENCODE-proximal
- SOAT2: ENCODE-distal
- HOXB9: ENCODE-distal
- PSMA7: ENCODE-proximal
- ECE1: ENCODE-distal
- CA5A: ENCODE-distal
- PTRH2 (peptidyl-tRNA hydrolase 2): ENCODE-proximal
- TXNDC5: ENCODE-proximal
- RYR1: ENCODE-proximal
- ARVCF: ENCODE-proximal
- TRMT1L: ENCODE-distal
- IL1RN: ENCODE-distal
- IGLL5: ENCODE-proximal
- BAMBI: ENCODE-proximal
- ZNF805: ENCODE-distal
- FARP2: ENCODE-proximal
- CRKL: ENCODE-proximal
- APOH: ENCODE-distal
- MGME1: ENCODE-proximal
- RESF1: ENCODE-proximal
- AHSG: ENCODE-proximal
- FUT6 (fucosyltransferase 6): ENCODE-distal
- COX16: ENCODE-proximal
- TDH: ENCODE-proximal
- DSCR8: ENCODE-distal
- PMF1: ENCODE-proximal
- DSCR4: ENCODE-distal
- PECR: ENCODE-distal
- TEX15: ENCODE-distal
- ANG: ENCODE-distal, ENCODE-proximal
- NFATC3: ENCODE-proximal
- GTPBP2: ENCODE-distal
- EPB41: ENCODE-distal
- PNN: ENCODE-proximal
- COL16A1: ENCODE-proximal
- AIG1: ENCODE-distal
- MAGEA3: ENCODE-distal
- MAN1A1: ENCODE-distal
- LY86 (lymphocyte antigen 86): ENCODE-distal
- SLC38A12: ENCODE-proximal
- ISM2: ENCODE-distal
- CDC7: ENCODE-proximal
- SLC9A1: ENCODE-distal
- RSPRY1: ENCODE-proximal
- SULT1A1: ENCODE-proximal
- C3: ENCODE-distal
- AFP: ENCODE-distal
- ZNF3 (zinc finger protein 3): ENCODE-proximal
- LOXL3: ENCODE-proximal
- SAMSN1: ENCODE-distal
- TSPO: ENCODE-distal
- MRPS18B: ENCODE-proximal
- GMPS (guanosine monophosphate synthase): ENCODE-distal
- EDN1: ENCODE-distal
- SRP54: ENCODE-proximal
- ETFB: ENCODE-distal
- RASGRP4: ENCODE-proximal
- PIK3R1: ENCODE-proximal
- ECD: ENCODE-distal
- FRAT1: ENCODE-proximal
- IRF2BPL: ENCODE-proximal
- TBCC (tubulin folding cofactor C): ENCODE-proximal
- NFE2: ENCODE-distal
- CDS2: ENCODE-distal
- SERPIND1: ENCODE-proximal
- RPL13A: ENCODE-distal
- MIA2: ENCODE-proximal
- LIME1: ENCODE-proximal
- SCAND1: ENCODE-proximal
- SLC40A1: ENCODE-distal
- FBXO17: ENCODE-distal
- FBXW7: ENCODE-distal
- SSU72: ENCODE-proximal
- AFTPH: ENCODE-distal
- BUB1: ENCODE-distal
- RNASE4: ENCODE-distal, ENCODE-proximal
- SEMA3A: DoRothEA, ENCODE-distal, ReMap
- SLC67A1: ENCODE-distal
- SRRM1: ENCODE-distal
- GNAZ: ENCODE-proximal
- MTF2: ENCODE-distal
- NKX2-4: ENCODE-proximal
- NEK6: ENCODE-distal
- FAM222B: ENCODE-proximal
- RTL10: ENCODE-proximal
- PCSK5: DoRothEA, ENCODE-distal, ReMap
- PRKCB: ENCODE-distal
- GTF2H2: ENCODE-distal
- CIITA: ENCODE-distal
- NAT9: ENCODE-proximal
- RBFOX1: DoRothEA, ENCODE-proximal, ReMap
- HMOX1: CollecTRI, ENCODE-proximal, ExTRI, NTNU.Curated; PMID 12356737, 22107958, 23737527
- MMD: ENCODE-distal
- RSPH14: ENCODE-proximal
- CCN2: ENCODE-proximal
- PPP1R3E: ENCODE-proximal
- AMBP: ENCODE-proximal
- GZF1: ENCODE-proximal
- PI4KA: ENCODE-proximal
- LBR: ENCODE-proximal
- CALM1 (calmodulin 1): ENCODE-proximal
- TRIM50 (tripartite motif containing 50): ENCODE-distal
- TCF12: DoRothEA, ENCODE-distal, ReMap
- LINC00574: ENCODE-proximal
- LASP1: ENCODE-proximal
- MARVELD3: ENCODE-proximal
- NFIA: DoRothEA, ENCODE-proximal, ReMap
- SFRP1: ENCODE-distal
- CPB2: ENCODE-distal
- HIRA: ENCODE-proximal
- H2AC8: ENCODE-distal, ENCODE-proximal
- CPN2: ENCODE-distal
- FTL: ENCODE-proximal
- NUP214: ENCODE-proximal
- CXADR: ENCODE-distal
- NEDD8: ENCODE-proximal
- POLR3E: ENCODE-proximal
- ZNF718: ENCODE-proximal
- PTPN7: ENCODE-distal
- TIAL1: ENCODE-proximal
- HAO2: ENCODE-proximal
- IGFBP1 (insulin like growth factor binding protein 1): ENCODE-distal
- BRCA1: ENCODE-distal
- ZNF335: ENCODE-proximal
- NAGPA: ENCODE-proximal
- FRAT2: ENCODE-proximal
- RO60: ENCODE-distal
- GNB1L: ENCODE-proximal
- RBM39: ENCODE-proximal
- PTP4A1: ENCODE-proximal
- BCL2L2 (BCL2 like 2): ENCODE-proximal
- DLK1: ENCODE-distal
- LIPC: ENCODE-distal
- PPIP5K2: ENCODE-distal
- INVS: ENCODE-proximal
- STAT5A: ENCODE-distal
- SLC4A1: ENCODE-distal
- TSBP1: ENCODE-proximal
- CCDC116: ENCODE-proximal
- RECQL5: ENCODE-distal
- BCAT2: ENCODE-proximal
- ARL4A: ENCODE-distal
- IGSF1: ENCODE-distal
- RBM4: ENCODE-distal
- FOXA2: ENCODE-distal
- SCAND3: ENCODE-distal
- ETV4: ENCODE-distal
- NOP53: ENCODE-distal
- UTRN: DoRothEA, ENCODE-proximal, ReMap
- SLC2A5: ENCODE-distal
- RHD: ENCODE-distal
- XPO4: ENCODE-distal
- CLTC: ENCODE-distal
- SPAG6: ENCODE-distal
- MYEOV: ENCODE-distal
- CTSS: ENCODE-distal
- ITGB1BP1: ENCODE-distal
- IGFBPL1: ENCODE-distal
- MAGEA6: ENCODE-distal
- RMI2: ENCODE-distal
- PTCHD4: ENCODE-proximal
- SMYD3: DoRothEA, ENCODE-distal, ReMap
- STYK1: ENCODE-proximal
- PCNA: ENCODE-proximal
- NQO1: CollecTRI, DoRothEA, DoRothEA-A, ExTRI, HTRI, HTRIdb, TRRUST; PMID 11013233, 12149651
- SELL: ENCODE-distal
- NDRG2: ENCODE-distal
- SNAP29: ENCODE-proximal
- TIA1: ENCODE-distal
- MANBA: ENCODE-proximal
- MCMBP (minichromosome maintenance complex binding protein): ENCODE-proximal
- CBX5 (chromobox 5): ENCODE-distal
- VMP1: DoRothEA, ENCODE-proximal, ReMap
- MGST2: ENCODE-distal
- RAB36: ENCODE-proximal
- FOXN2: ENCODE-proximal
- STXBP6: DoRothEA, ENCODE-proximal, ReMap
- DOK1 (docking protein 1): ENCODE-proximal
- SQSTM1: ENCODE-proximal
- STAU1: ENCODE-proximal
- AGPAT1: ENCODE-proximal
- SPTSSA: ENCODE-proximal
- PINK1: ENCODE-proximal
- TM4SF5 (transmembrane 4 L six family member 5): ENCODE-distal
- CXCL16: ENCODE-distal
- BHLHE23: ENCODE-proximal
- VAT1L: ENCODE-distal
- TTR: ENCODE-distal, ENCODE-proximal
- MAGEA12: ENCODE-distal
- MAGEA2B: ENCODE-distal
- SULT2A1: ENCODE-distal, ENCODE-proximal
- GRHL3: ENCODE-distal
- GDI2: ENCODE-proximal
- UGT2B7: ENCODE-proximal
- U2SURP: ENCODE-proximal
- TCN2 (transcobalamin 2): ENCODE-proximal
- SLC13A3: ENCODE-distal
- RIPOR3: ENCODE-distal
- BTN2A3P: ENCODE-proximal
- LRP11: ENCODE-proximal
- NUP153: ENCODE-proximal
- HLA-DMB (major histocompatibility complex, class II, DM beta): ENCODE-distal
- TMEM37: ENCODE-proximal
- TUBB: ENCODE-proximal
- ZNF175: ENCODE-distal
- GMPR2: ENCODE-proximal
- SULT1A4: ENCODE-distal
- COPS6: ENCODE-proximal
- GSTA1: ENCODE-proximal
- HEPACAM: ENCODE-distal
- ELOVL2: ENCODE-distal
- DUSP1: ENCODE-proximal
- MTTP: ENCODE-distal
- SLC27A2: ENCODE-distal
- SREK1IP1: ENCODE-proximal
- RALGAPA2: ENCODE-proximal
- ABL1: ENCODE-proximal
- SULT1A2: ENCODE-proximal
- JAML: ENCODE-proximal
- UBOX5 (U-box domain containing 5): ENCODE-proximal
- ITIH2: ENCODE-distal
- AJUBA: ENCODE-proximal
- STIL: ENCODE-distal
- ERP44: ENCODE-proximal
- ST3GAL5: ENCODE-proximal
- ZCCHC2: ENCODE-proximal
- ASGR1: ENCODE-distal
- TANGO2: ENCODE-proximal
- ALB: ENCODE-distal
- HYAL1: ENCODE-distal
- EGLN3: DoRothEA, ENCODE-distal, ENCODE-proximal, HOCOMOCO, ReMap
- MDC1: ENCODE-proximal
- ASGR2: ENCODE-distal
- AP1G1 (adaptor related protein complex 1 subunit gamma 1): ENCODE-proximal
- TMCC1: ENCODE-proximal
- TPP2: ENCODE-proximal
- SERPINA1: ENCODE-distal
- HLA-DPB1: ENCODE-distal
- PRMT1: ENCODE-distal
- IFRD1: ENCODE-proximal
- AIF1L: ENCODE-proximal
- PPP1R10: ENCODE-proximal
- STAT5B: ENCODE-distal
- PTPRS: ENCODE-distal
- PCIF1 (phosphorylated CTD interacting factor 1): ENCODE-proximal
- ZNFX1: ENCODE-proximal
- LINC00242: ENCODE-proximal
- SGK2: ENCODE-proximal
- ERCC4: ENCODE-proximal
- ATG2B: ENCODE-proximal
- ZNF460: ENCODE-distal
- MAN1C1: ENCODE-distal
- TNFRSF17: ENCODE-distal
- OR2F2: ENCODE-proximal
- PSME3IP1: ENCODE-proximal
- CSAG1: ENCODE-distal
- DNAJB4 (DnaJ heat shock protein family (Hsp40) member B4): ENCODE-proximal
- BANP: ENCODE-proximal
- HLF (HLF transcription factor, PAR bZIP family member): ENCODE-distal
- SKP1: ENCODE-distal
- LRPPRC: ENCODE-distal
- PCK1: ENCODE-proximal
- GLTPD2: ENCODE-distal
- ILF3: ENCODE-proximal
- ZC3H7A: ENCODE-distal
- SERPINF2: ENCODE-distal
- LAMB1: ENCODE-proximal
- ASPA: ENCODE-proximal
- OPA1: ENCODE-distal
- SLC26A1: ENCODE-proximal
- UBR4: ENCODE-distal
- G6PC1 (glucose-6-phosphatase catalytic subunit 1): ENCODE-distal
